Organism: Homo sapiens
Source: UniProt keyword, keyword

Members (30):
1. ABCA4, ADAM9, ALMS1, CACNA1F, CDHR1, CEP250, CEP78, CFAP418, CNNM4, CRX, DRAM2, GUCA1A, GUCY2D, KCNV2, PCARE, PCYT1A, PITPNM3, POC1B, PPP2R3C, PROM1, PRPH2, RAB28, RAX2, RIMS1, RPGR, RPGRIP1, SEMA4A, TLCD3B, TTLL5, UNC119

Category: Cone-rod dystrophy